Organism: Homo sapiens
Source: UniProt family, family

Members (2):
- PTGR1, PTGR2

Category: NADP-dependent oxidoreductase L4BD